EC 1.1.1.21: aldose reductase (BRENDA) (part 7 of 17)
Reaction: alditol + NAD(P)+ = aldose + NAD(P)H + H+
Function in Homo sapiens: malfunction (aldose reductase inhibition prevents hypoxia-induced increase in hypoxia-inducible factor-1alpha and vascular endothelial growth factor by regulating 26 S proteasome-mediated protein degradation in colon cancer cells, molecular mechanism, overview. Inhibition of hypoxia-induced HIF-1 protein accumulation by enzyme inhibition is abolished in the presence of MG132, a potent inhibitor of the 26 S proteasome. Enzyme inhibition also prevents the hypoxia-induced inflammatory molecules such as Cox-2 and PGE2 and expression of extracellular matrix proteins such as MMP2, vimentin, uPAR, and lysyl oxidase 2, overview) [Tammali 2011b]; physiological function (the enzyme in involved in the hypoxia-induced colon cancer cells growth and invasion, overview) [Tammali 2011b]; metabolism (first and rate-limiting step of the polyol pathway) [Balestri 2015a]; physiological function (aldehyde reductase exerts a detoxifying action and at the same time triggers a cell signaling cascade related to the antioxidant defense. The reduction of glucose catalyzed by aldose reductase, which is the first and rate-limiting step of the polyol pathway, is considered as one of the main deleterious events leading to the onset of diabetic complications. In fact, the accumulation of sorbitol and the concomitant reduction in the antioxidant's capability are significant factors leading to cell damage) [Balestri 2015a]; malfunction (left ascending coronary artery ligation followed by 48 hrs of reperfusion is used as an ischemia-reperfusion (I/R) model, show a twofold increase in serum and myocardial triglycerides in cardiomyocyte-specific human AR (MHC-hAR) expressing mice compared to wild-type, whereas in global enzyme AR knockout mice, triglyceride levels are lower or comparable to wild-type subjected to I/R. Under basal conditions (in the absence of I/R), no changes triglyceride, but 2fold increased free fatty acids and a 2.5fold increase in PPARgamma expresssion occur in serum of MHC-hAR mice versus wild-type and the levels are comparable in wild-type and knockout mice, phenotypes, overview) [Thiagarajan 2016]; metabolism (first and rate-limiting step of the polyol pathway. Distinct role for aldose reductase in lipid and retinoid metabolism through histone deacetylase 3 regulation and consequent derepression of PPARgamma and the retinoic acid receptor) [Thiagarajan 2016]; physiological function (aldose reductase plays a critical role in mediating cardiovascular complications in diabetes, aging, and ischemia-reperfusion injury. Aldose reductase acts as a selective derepressor of PPARgamma and the retinoic acid receptor. Increased enzyme expression leads to histone deacetylase 3 degradation followed by increased PPARgamma signaling resulting in lipid accumulation in the heart. The enzyme also downregulates expression of nuclear corepressor complex cofactors including Gps2 and Tblr1, affecting activity of the nuclear corepressor complex itself. Though aldose reductase reduces HDAC3-corepressor complex formation, it specifically derepresses the retinoic acid receptor, but not other nuclear receptors such as the thyroid receptor and liver X receptor. Mechanisms by which hAR drives lipid accumulation in the heart, overview. The human enzyme competes with histone deacetylase 3 for the deacetylase containing domain, DAD, the nuclear receptor co-repressors NCOR1 and SMRT. Residue L289 of the human enzyme is essential for DAD interaction. DAD supplementation rescues the reduction in HDAC3 activity in the presence of recombinant aldose reductase) [Thiagarajan 2016]
Function in Homo sapiens: evolution (the enzyme AKR1B1 belongs to the AKR1B subfamily) [Ruiz 2013]; evolution (the enzyme AKR1B10 belongs to the AKR1B subfamily) [Ruiz 2013]; physiological function (AKR1B10 is a tumor marker and displays high activity with the retinoic acid precursor all-trans-retinaldehyde and is induced in different types of cancer, notably in non-small cell lung and hepatocellular carcinomas) [Ruiz 2013]; malfunction (fidarestat inhibits acrolein-induced translocation of pro-apoptotic proteins Bax and Bad from cytosol to the mitochondria, and that of Bcl2 and BclXL from mitochondria to cytosol. Acrolein-induced cytochrome c release from mitochondria is also prevented by aldose reductase inhibition. The mitogen-activated protein kinases (MAPK) such as extracellular signal-regulated kinases 1 and 2 (ERK1/2), stress-activated protein kinases/c-jun NH2-terminal kinases (SAPK/JNK) and p38MAPK, and c-jun are transiently activated in airway epithelial cells by acrolein in a concentration and time-dependent fashion, which are significantly prevented by enzyme aldose reductase inhibition. Enzyme inhibitors prevent acrolein-induced cytotoxicity in lung epithelial cells) [Yadav 2013]; physiological function (aldose reductase is a stress response protein and a metabolic enzyme that is known to detoxify aldehydes besides reducing glucose to sorbitol in hyperglycemia. Aldose reductase regulates acrolein-induced cytotoxicity in small airway epithelial cells and prevents acrolein-induced DNA damage. Acrolein is a ubiquitous environmental pollutant that arises from incomplete combustion of plastic materials, forest fires, cigarette smoke, and pyrolyzed animal and vegetable fats. Acrolein causes apoptosis in number of cell types including keratinocytes, neutrophils and airway cells. Role of aldose reductase in acrolein cytotoxicity) [Yadav 2013]; malfunction (inhibition of AKR1B1 both prevents and reverses diabetic tissue injury that arises from the accumulation of sorbitol) [Baba 2013]; physiological function (increased reduction of glucose to sorbitol under hyperglycemic conditions is implicated in tissue injury and the progression of a wide variety of diabetic complications, including neuropathy and retinopathy) [Baba 2013]; physiological function (lipid peroxidation generates unsaturated aldehydes, such as acrolein, that form conjugates with histidyl dipeptides. Carnosine-aldehyde conjugates form covalent adducts with proteins and are reduced by aldose reductase. Detoxification of carnosine-aldehyde by aldose reductase prevents protein carnosinylation. Aldose reductase prevents tissue injury due to aldehyde-carnosine conjugates. Role of aldose reductase as a critical regulator of protein carnosinylation and carnosine-mediated tissue protection, overview) [Baba 2013]
Function in Homo sapiens: evolution (human aldose reductase (AKR1B1) is a member of the aldo-keto reductase superfamily, which consists of 15 families, 3 of which are mammalian containing the thirteen human aldo-keto reductase enzymes currently identified) [Li 2014]; metabolism (AKR1B1 functions in the polyol pathway as an NADPH-dependent enzyme, catalyzing the reduction of glucose to sorbitol, which is then converted to fructose by sorbitol dehydrogenase) [Li 2014]; physiological function aldose reductase interacts directly with tubulin and has greater affinity for 3-nitro-tyrosinated tubulin. Free 3-nitro-Tyr or Tyr prevents tubulin/aldose reductase complex formation and aldose reductase activation. The induction of microtubule formation by high concentrations of glucose and the consequent activation of aldose reductase in cultured cells can be inhibited by phenolic acid derivates that prevent the interaction tubulin/aldose reductase [Rivelli 2018]
Expression in Homo sapiens: down-regulated (inhibition of the enzyme activity also inhibits the expression of the enzyme protein in xenograft tissue) [Ramana 2010]; up-regulated (aldose reductase is upregulated in hyperglycemia) [Ruiz 2013]; down-regulated (fidarestat significantly inhibits the enzyme activity as well as the enzyme expression) [Yadav 2013]
Localisation in Homo sapiens: cytoplasm [Wermuth 1982a, Thiagarajan 2016]; nucleus [Thiagarajan 2016]
Source tissue in Homo sapiens: erythrocyte [Das 1985, Srivastava 1984, Kato 2006, Reddy 2008, Muthenna 2009, Kato 2009, Rao 2012]; testis [Tanimoto 1991, Wermuth 1982a]; aorta [Srivastava 1984]; brain [Srivastava 1984, Wermuth 1982a, Wermuth 1982b, O'Brien 1980, Baba 2013]; kidney (not) [Srivastava 1984]; no activity in human liver [Srivastava 1984, Wermuth 1982a]; muscle [Srivastava 1984, Nishimura 1991, Kato 2009]; placenta (not) [Srivastava 1984]; heart [Wermuth 1982a, Kaneko 2005, Hwang 2005, Thiagarajan 2016, Baba 2013]; kidney [Wermuth 1982a, Ansari 1991, Drel 2006, Rao 2012]; lens [Wermuth 1982a, Sato 1995, Chethan 2008]; lung [Wermuth 1982a, Jiang 2005, Yadav 2013]; pancreas [Wermuth 1982a]; placenta [Wermuth 1982a, Clements 1972, Sato 1995, Cecconi 2002, Balendiran 2005]; retina [Nishimura 1991, Kato 2009]; HLE B-3 cell (lens epithelial cell line) [Ramana 2003]; heart (with myocardial ischemia-reperfusion injuries) [Hwang 2004]; endothelial cell (umbilical vein endothelial cell) [Ramana 2004]; myocardium [Kaneko 2005, Hwang 2005]; A-549 cell (type II alveolar epithelial cell line, AR expression analysis) [Jiang 2005]; Caco-2 cell (colon cancer cell line) [Tammali 2006]; HCT-116 cell (colon cancer cell line) [Tammali 2006]; A-549 cell (lung adenocarcinoma cell line) [Kang 2005]; epithelial cell (from lens) [Srivastava 2005, Pladzyk 2006]; HLE-B3 cell (lens epithelial cell line) [Srivastava 2005]; lens (cultured epithelial cells) [Srivastava 2005, Pladzyk 2006]; mesangial cell [Drel 2006, Zhang 2010]; hepatocellular carcinoma cell (increased expression of the enzyme in sinusoidal lining cells of the tumor) [Brown 2005]; liver (healthy and diabetic livers, enzyme expression analysis, distribution in liver, expression is increased in acute and chromic liver disease, overview) [Brown 2005]; macrophage (in inflamed temporal arteries) [Brown 2005]; commercial preparation (recombinant enzyme) [Kato 2006, Lee 2010]; Caco-2 cell [Tammali 2007, Tammali 2011b]; intestine [Endo 2009a]; bone marrow (bone marrow endothelial, HBME, cells) [D'Souza 2009]; endothelial cell [D'Souza 2009, Tammali 2011a]; colonic cancer cell [Ramana 2010, Tammali 2011a, Tammali 2011b]; HCT-116 cell [Ramana 2010]; HT-29 cell [Ramana 2010, Tammali 2011b]; SW-480 cell [Ramana 2010, Tammali 2011b]; HUVEC cell [Tammali 2011a, Thiagarajan 2016]; purified recombinant enzyme [Balestri 2015b]; blood plasma [Thiagarajan 2016]; cardiomyocyte [Thiagarajan 2016]; H9c2 cell [Thiagarajan 2016]; HAEC cell [Thiagarajan 2016]
Source tissue in Homo sapiens: epithelium [Yadav 2013]; SAEC cell [Yadav 2013]; skeletal muscle [Baba 2013]
Post-translational modification in Homo sapiens: glutathionylation (the activity of AKR1B1 is regulated by nitric oxide and the de-nitrosylation of AKR1B1 is mediated or facilitated by intracellular reductants such as glutathione and ascorbate) [Baba 2009]
Variants in Homo sapiens: H110A (mutant enzyme) [Bohren 1994]; H110Q (mutant enzyme) [Bohren 1994]; K77M (mutant enzyme) [Bohren 1994]; Y48F (mutant enzyme) [Bohren 1994]; Y48H (changing substrate selectivity) [Bohren 1994]; Y48S (mutant enzyme) [Bohren 1994]; C298S (similar sensitivity against Cu2+ as wild-type) [Cecconi 2002]; C303S (insensitive to inactivation by CuCl2) [Cecconi 2002]; C298A/W219Y (protein data bank: 1az1, structural analysis by molecular dynamics simulations) [Sotriffer 2004]; Y48H (protein data bank: 2acu, structural analysis by molecular dynamics simulations) [Sotriffer 2004]; genetic polymorphisms associated with the human aldose reductase gene have been found to be associated with diabetic complications [Kaneko 2005]; C298A (site-directed mutagenesis, the mutant shows reduced activity compared to the wild-type enzyme) [Bohren 2005]; G213P (site-directed mutagenesis, the mutant shows reduced activity compared to the wild-type enzyme) [Bohren 2005]; G213S (site-directed mutagenesis, the mutant shows reduced activity compared to the wild-type enzyme) [Bohren 2005]; construction of deletion mutant DELTA214-219 showing reduced activity compared to the wild-type enzyme [Bohren 2005]; R268A (site-directed mutagenesis, the mutant shows similar kinetics for the aldehyde substrate, but highly reduced affinity for the nucleotide cofactor, and reduced activity compared to the wild-type enzyme) [Bohren 2005]; R293A (site-directed mutagenesis, the mutant shows reduced activity compared to the wild-type enzyme) [Bohren 2005]; S210A (site-directed mutagenesis, the mutant shows reduced activity compared to the wild-type enzyme) [Bohren 2005]; S214A (site-directed mutagenesis, the mutant shows reduced activity compared to the wild-type enzyme) [Bohren 2005]; S226A (site-directed mutagenesis, the mutant shows reduced activity compared to the wild-type enzyme) [Bohren 2005]; W219A (site-directed mutagenesis, the mutant shows reduced activity compared to the wild-type enzyme) [Bohren 2005]; W219E (site-directed mutagenesis, the mutant shows reduced activity compared to the wild-type enzyme) [Bohren 2005]; C298A/W219Y (site-directed mutagenesis, altered kinetics and thermodynamics in phenylacetic acid derivative inhibitor binding compared to the wild-type enzyme) [Brownlee 2006]; enzyme inhibition by antisense ablation with siRNA prevents fibroblast growth factorinduced and platelet-derived growth factorinduced up-regulation of PGE2 synthesis in Caco-2 cells, overview, nude mice bearing SW480 human colon adenocarcinoma cells completely arrest tumor progression [Tammali 2006]
Variants in Homo sapiens: enzyme overexpression prevents the lipid aldehyde-induced activation of caspase-3, p38 MAPK, JNK, and the expression of Bcl-2 family proteins in lens epithelial cells [Pladzyk 2006]; C298S (treatment with peroxynitrite does not significantly affect the catalytic activity of C298S, and enzyme is insensitive to dimedone) [Kaiserova 2006]; C303S (mutant is activated by peroxynitrite, and the peroxynitrite-modified protein is inhibited by dimedone) [Kaiserova 2006]; the recombinnat enzyme regulates TGF-beta1-induced production of fibronectin and type IV collagen in transformed cultured rat mesangial cells, detailed overview [Jiang 2006]; F115Y (stable and active) [Webb 2008]; T113A (stable and active) [Webb 2008]; T113A/F115Y (10fold decrease in kcat value, does not bind to inhibitor (5-chloro-2-[(4-cyanobenzyl)carbamoyl]phenoxy)acetic acid) [Webb 2008]; T113V (inhibition constants and vibrational frequencies of inhibitor (5-chloro-2-[(4-cyanobenzyl)carbamoyl]phenoxy)acetic acid in the active site) [Webb 2008]; transient transfection of Caco-2 cells with aldose reductase antisense but not scrambled antisense oligonucleotides abolishes aldose reductase protein by more than 95%. Antisense abolition significantly prevents the tumor necrosis factor alpha-induced prostaglandin E2 production in Caco-2 cells [Tammali 2007]; C303D (introduction of residue from binding pocket of isoform ALR1 into ALR2, analysis of binding properties of inhibitors) [Steuber 2008]; F121P (introduction of residue from binding pocket of isoform ALR1 into ALR2, analysis of binding properties of inhibitors) [Steuber 2008]; L300A (introduction of residue from binding pocket of isoform ALR1 into ALR2, analysis of binding properties of inhibitors) [Steuber 2008]; L301M (introduction of residue from binding pocket of isoform ALR1 into ALR2, analysis of binding properties of inhibitors) [Steuber 2008]; S302R (introduction of residue from binding pocket of isoform ALR1 into ALR2, analysis of binding properties of inhibitors) [Steuber 2008]; V47I (introduction of residue from binding pocket of isoform ALR1 into ALR2, analysis of binding properties of inhibitors) [Steuber 2008]; enzyme downregulation by specific AR-targeted siRNA transfection [D'Souza 2009]; construction of enzyme knockout, ARKO, mice and of mice overexpressing the human enzyme in a cardiospecific manner, i.e. MHC-hAR mice. Increased PPARgamma and reduced CEBPalpa expression occur in the nuclear fractions of MHC-hAR hearts compared to wild-type and ARKO, indicating increased PPARgamma to be the driving force for increased lipid accumulation by human recombinant enzyme [Thiagarajan 2016]
Variants in Homo sapiens: V301L (site-directed mutagenesis) [Ruiz 2013]; enzyme downregulation by siRNA expression [Yadav 2013]
Subunits in Homo sapiens: monomer (1 * 32500, SDS-PAGE in presence of urea and 2-mercaptoethanol) [Das 1985]; monomer (1 * 36000, SDS-PAGE) [Tanimoto 1991]; monomer (1 * 38000, SDS-PAGE) [Wermuth 1982b]; monomer (1 * 32000, SDS-PAGE in presence of 2-mercaptoethanol) [Ansari 1991]; ? * 38000, SDS-PAGE [Sato 1995]; ? * 36000, SDS-PAGE [Nishimura 1991]; monomer (1 * 35800, SDS-PAGE) [Petrash 1994]; x * 35700, electrospray ionisation mass spectrometry data [Cecconi 2002]; structural analysis by molecular dynamics simulations, highly conserved confomations around the catalytic site with H110-Y48-NADP+ orientation stabilized by a water molecule [Sotriffer 2004]; monomer [Kaneko 2005]; the cofactor binding loop structure influences the kinetic mechanism of the enzyme, loop movement, overview [Bohren 2005]; x * 35727, sequence calculation [Brownlee 2006]; x * 36000, ALR2 is a TIM-barrel-shpaped aldo-keto reductase with a C-terminal loop, residues Ala299, Leu300, Leu301, Ser302, Cys303, involved in substrate and inhibitor binding [Steuber 2006]; x * 34000, about, SDS-PAGE [Balestri 2015a, Balestri 2015b]
Molecular weight in Homo sapiens: 32500 Da (1 * 32500, SDS-PAGE in presence of urea and 2-mercaptoethanol) [Das 1985]; 34300 Da (gel filtration) [Das 1985]; 36000 Da (1 * 36000, SDS-PAGE) [Tanimoto 1991]; 38000 Da (gel filtration) [Wermuth 1982b]; 39000 Da (sucrose density gradient centrifugation, thin layer gel filtration) [Clements 1972]; 32000 Da (gel filtration) [Ansari 1991]; 38000 Da (? * 38000, SDS-PAGE) [Sato 1995]; 36000 Da (? * 36000, SDS-PAGE) [Nishimura 1991]; 35800 Da [Petrash 1994]; 35700 Da (x * 35700, electrospray ionisation mass spectrometry data) [Cecconi 2002]; 35727 Da (x * 35727, sequence calculation) [Brownlee 2006]; 36000 Da (x * 36000, ALR2 is a TIM-barrel-shpaped aldo-keto reductase with a C-terminal loop, residues Ala299, Leu300, Leu301, Ser302, Cys303, involved in substrate and inhibitor binding) [Steuber 2006]; 34000 Da (x * 34000, about, SDS-PAGE) [Balestri 2015a, Balestri 2015b]
pH optimum in Homo sapiens: 6.2 [Das 1985]; 6-7 (aldehyde reduction) [Wermuth 1982a]; 6.6 (DL-glyceraldehyde + NADPH) [O'Brien 1980]; 5.8-6.7 [Clements 1972]; pH preference depends on the substrate [Balendiran 2005]; 6.2 (assay at) [Balendiran 2005, Kang 2005, Manzanaro 2006, Lee 2010, Zheng 2012b, Gopinath 2016]; 7 (assay at) [Bohren 2005, Brownlee 2006, Ruiz 2013]; 7.4 (assay at) [Srivastava 2005, Rao 2012]; 9-10 (using 0.1 mM geraniol as substrate) [Endo 2009a]; 6.7 (assay at) [Carbone 2010]; 6 (ALR2 assay at) [Muthenna 2009]; 7 (AKR1B10 assay at) [Muthenna 2009]; 6.8 (assay at) [Balestri 2015a, Balestri 2015b]; 6 (recombinant enzyme) [Baba 2013]
pH range in Homo sapiens: 5.5-7.5 (at pH 5.5 and pH 7.5 about 50% of activity maximum) [O'Brien 1980]
Temperature optimum in Homo sapiens: 25 °C (assay at) [Balendiran 2005, Bohren 2005, Brownlee 2006, Ruiz 2013]; 37 °C (assay at) [Srivastava 2005, Kato 2006, Manzanaro 2006, Lee 2010, Kato 2009, Rao 2012, Balestri 2015a, Balestri 2015b]; 30 °C (ALR2 assay at) [Muthenna 2009]; 37 °C (AKR1B10 assay at) [Muthenna 2009]; 30 °C (assay at) [Gopinath 2016]; 37 °C (recombinant enzyme) [Baba 2013]
pH stability in Homo sapiens: 5 (4°C, unstable below) [Wermuth 1982a]; 6-9 (4°C, several days, stable) [Wermuth 1982a]; 5.1 (90 min, 50% loss of activity) [Wermuth 1982b]; 6 (unstable below) [Wermuth 1982b]
Stability in Homo sapiens: freezing of purified enzyme results in complete loss of activity [Das 1985]; freezing and thawing at temperatures above 50°C results in loss of activity [Wermuth 1982b]
Storage in Homo sapiens: 4°C, several weeks [Wermuth 1982b]; -20°C, 4 weeks, little loss of activity [O'Brien 1980]; 4°C, 3 weeks, 50% loss of activity [O'Brien 1980]; 4°C, 2 weeks in 1% ampholines [Clements 1972]

References:
[Das 1985] Das, B.; Srivastava, S.K. Purification and properties of aldose reductase and aldehyde reductase II from human erythrocyte (1985), Arch. Biochem. Biophys., 238, 670-679.
[Tanimoto 1991] Tanimoto, T.; Ohta, M.; Tanaka, A.; Ikemoto, I.; Machida, T. Purification and characterization of human testis aldose and aldehyde reductase (1991), Int. J. Biochem., 23, 421-428.
[Srivastava 1984] Srivastava, S.K.; Ansari, N.H.; Hair, G.A.; Das, B. Aldose and aldehyde reductases in human tissues (1984), Biochim. Biophys. Acta, 800, 220-227.
[Wermuth 1982a] Wermuth, B.; von Wartburg, J.P. Aldose reductase from human tissues (1982), Methods Enzymol., 89, 181-186.
[Wermuth 1982b] Wermuth, B.; Burgisser, H.; Bohren, K.; von Wartburg, J.P. Purification and characterization of human-brain aldose reductase (1982), Eur. J. Biochem., 127, 279-284.
[O'Brien 1980] O'Brien, M.M.; Schofield, P.J. Polyol-pathway enzymes of human brain. Partial purification and properties of aldose reductase and hexonate dehydrogenase (1980), Biochem. J., 187, 21-30.
[Clements 1972] Clements, R.S.; Winegrad, A.I. Purification of alditol: NADP oxidoreductase from human placenta (1972), Biochem. Biophys. Res. Commun., 47, 1473-1479.
[Ansari 1991] Ansari, N.H.; Bhatnagar, A.; Liu, S.; Srivastava, S.K. Purification and characterization of aldose reductase and aldehyde reductase from human kidney (1991), Biochem. Int., 25, 755-765.
[Bohren 1994] Bohren, K.M.; Grimshaw, C.E.; Lai, C.J.; Harrison, D.H.; Ringe, D.; Petsko, G.A.; Gabbay, K.H. Tyrosine-48 is the proton donor and histidine-110 directs substrate stereochemical selectivity in the reduction reaction of human aldose reductase: enzyme kinetics and crystal structure of the Y48H mutant enzyme (1994), Biochemistry, 33, 2021-2032.
[Sato 1995] Sato, S.; Old, S.; Carper, D.; Kador, P.F. Purification and characterization of recombinant human placental and rat lens aldose reductases expressed in Escherichia coli (1995), Adv. Exp. Med. Biol., 5, 259-268.
[Nishimura 1991] Nishimura, C.; Yamaoka, T.; Mizutani, M.; Yamashita, K.; Akera, T.; Tanimoto, T. Purification and characterization of the recombinant human aldose reductase expressed in baculovirus system (1991), Biochim. Biophys. Acta, 1078, 171-178.
[Petrash 1994] Petrash, J.M.; Tarle, I.; Wilson, D.K.; Quiocho, F.A. Aldose reductase catalysis and crystallography (1994), Diabetes, 43, 955-959.
[Ramana 2003] Ramana, K.V.; Friedrich, B.; Bhatnagar, A.; Srivastava, S.K. Aldose reductase mediates cytotoxic signals of hyperglycemia and TNF-alpha in human lens epithelial cells (2003), FASEB J., 17, 315-317.
[Hwang 2004] Hwang, Y.C.; Kaneko, M.; Bakr, S.; Liao, H.; Lu, Y.; Lewis, E.R.; Yan, S.; Ii, S.; Itakura, M.; Rui, L.; Skopicki, H.; Homma, S.; Schmidt, A.M.; Oates, P.J.; Szabolcs, M.; Ramasamy, R. Central role for aldose reductase pathway in myocardial ischemic injury (2004), FASEB J., 18, 1192-1199.
[Ramana 2004] Ramana, K.V.; Bhatnagar, A.; Srivastava, S.K. Aldose reductase regulates TNF-alpha-induced cell signaling and apoptosis in vascular endothelial cells (2004), FEBS Lett., 570, 189-194.
[Cecconi 2002] Cecconi, I.; Scaloni, A.; Rastelli, G.; Moroni, M.; Vilardo, P.G.; Costantino, L.; Cappiello, M.; Garland, D.; Carper, D.; Petrash, J.M.; Del Corso, A.; Mura, U. Oxidative modification of aldose reductase induced by copper ion. Definition of the metal-protein interaction mechanism (2002), J. Biol. Chem., 277, 42017-42027.
[Sotriffer 2004] Sotriffer, C.A.; Kramer, O.; Klebe, G. Probing flexibility and "induced-fit" phenomena in aldose reductase by comparative crystal structure analysis and molecular dynamics simulations (2004), Proteins, 56, 52-66.
[Kaneko 2005] Kaneko, M.; Bucciarelli, L.; Hwang, Y.C.; Lee, L.; Yan, S.F.; Schmidt, A.M.; Ramasamy, R. Aldose reductase and AGE-RAGE pathways: key players in myocardial ischemic injury (2005), Ann. N. Y. Acad. Sci., 1043, 702-709.
[Jiang 2005] Jiang, H.; Wang, X.F.; Fang, L.; Tang, C.; Zhu, Y.; Wang, X. Upregulation of aldose reductase by homocysteine in type II alveolar epithelial cells (2005), Biochem. Biophys. Res. Commun., 337, 1084-1091.
[Balendiran 2005] Balendiran, G.K.; Rajkumar, B. Fibrates inhibit aldose reductase activity in the forward and reverse reactions (2005), Biochem. Pharmacol., 70, 1653-1663.
[Bohren 2005] Bohren, K.M.; Brownlee, J.M.; Milne, A.C.; Gabbay, K.H.; Harrison, D.H. The structure of Apo R268A human aldose reductase: Hinges and latches that control the kinetic mechanism (2005), Biochim. Biophys. Acta, 1748, 201-212.
[Brownlee 2006] Brownlee, J.M.; Carlson, E.; Milne, A.C.; Pape, E.; Harrison, D.H. Structural and thermodynamic studies of simple aldose reductase-inhibitor complexes (2006), Bioorg. Chem., 34, 424-444.
[Tammali 2006] Tammali, R.; Ramana, K.V.; Singhal, S.S.; Awasthi, S.; Srivastava, S.K. Aldose reductase regulates growth factor-induced cyclooxygenase-2 expression and prostaglandin e2 production in human colon cancer cells (2006), Cancer Res., 66, 9705-9713.
[Kang 2005] Kang, E.S.; Kim, H.J.; Paek, K.S.; Jang, H.S.; Chang, K.C.; Lee, J.H.; Nishinaka, T.; Yabe-Nishimura, C.; Seo, H.G. Phorbol ester up-regulates aldose reductase expression in A549 cells: a potential role for aldose reductase in cell cycle modulation (2005), Cell. Mol. Life Sci., 62, 1146-1155.
[Srivastava 2005] Srivastava, S.; Tammali, R.; Chandra, D.; Greer, D.A.; Ramana, K.V.; Bhatnagar, A.; Srivastava, S.K. Regulation of lens aldose reductase activity by nitric oxide (2005), Exp. Eye Res., 81, 664-672.
[Pladzyk 2006] Pladzyk, A.; Ramana, K.V.; Ansari, N.H.; Srivastava, S.K. Aldose reductase prevents aldehyde toxicity in cultured human lens epithelial cells (2006), Exp. Eye Res., 83, 408-416.
[Hwang 2005] Hwang, Y.C.; Shaw, S.; Kaneko, M.; Redd, H.; Marrero, M.B.; Ramasamy, R. Aldose reductase pathway mediates JAK-STAT signaling: a novel axis in myocardial ischemic injury (2005), FASEB J., 19, 795-797.
[Drel 2006] Drel, V.R.; Pacher, P.; Stevens, M.J.; Obrosova, I.G. Aldose reductase inhibition counteracts nitrosative stress and poly(ADP-ribose) polymerase activation in diabetic rat kidney and high-glucose-exposed human mesangial cells (2006), Free Radic. Biol. Med., 40, 1454-1465.
[Brown 2005] Brown, K.E.; Broadhurst, K.A.; Mathahs, M.M.; Kladney, R.D.; Fimmel, C.J.; Srivastava, S.K.; Brunt, E.M. Immunodetection of aldose reductase in normal and diseased human liver (2005), Histol. Histopathol., 20, 429-436.
[Kato 2006] Kato, A.; Higuchi, Y.; Goto, H.; Kizu, H.; Okamoto, T.; Asano, N.; Hollinshead, J.; Nash, R.J.; Adachi, I. Inhibitory effects of Zingiber officinale Roscoe derived components on aldose reductase activity in vitro and in vivo (2006), J. Agric. Food Chem., 54, 6640-6644.
[Kaiserova 2006] Kaiserova, K.; Srivastava, S.; Hoetker, J.D.; Awe, S.O.; Tang, X.L.; Cai, J.; Bhatnagar, A. Redox activation of aldose reductase in the ischemic heart (2006), J. Biol. Chem., 281, 15110-15120.
[Steuber 2006] Steuber, H.; Zentgraf, M.; Podjarny, A.; Heine, A.; Klebe, G. High-resolution crystal structure of aldose reductase complexed with the novel sulfonyl-pyridazinone inhibitor exhibiting an alternative active site anchoring group (2006), J. Mol. Biol., 356, 45-56.
[Manzanaro 2006] Manzanaro, S.; Salva, J.; de la Fuente, J.A. Phenolic marine natural products as aldose reductase inhibitors (2006), J. Nat. Prod., 69, 1485-1487.
[Jiang 2006] Jiang, T.; Che, Q.; Lin, Y.; Li, H.; Zhang, N. Aldose reductase regulates TGF-beta1-induced production of fibronectin and type IV collagen in cultured rat mesangial cells (2006), Nephrology, 11, 105-112.
[Webb 2008] Webb, L.J.; Boxer, S.G. Electrostatic fields near the active site of human aldose reductase: 1. New inhibitors and vibrational stark effect measurements (2008), Biochemistry, 47, 1588-1598.
[Tammali 2007] Tammali, R.; Ramana, K.V.; Srivastava, S.K. Aldose reductase regulates TNF-alpha -induced PGE2 production in human colon cancer cells (2007), Cancer Lett., 252, 299-306.
[Steuber 2008] Steuber, H.; Heine, A.; Podjarny, A.; Klebe, G. Merging the binding sites of aldose and aldehyde reductase for detection of inhibitor selectivity-determining features (2008), J. Mol. Biol., 379, 991-1016.
[Endo 2009a] Endo, S.; Matsunaga, T.; Mamiya, H.; Ohta, C.; Soda, M.; Kitade, Y.; Tajima, K.; Zhao, H.T.; El-Kabbani, O.; Hara, A. Kinetic studies of AKR1B10, human aldose reductase-like protein: endogenous substrates and inhibition by steroids (2009), Arch. Biochem. Biophys., 487, 1-9.
[Chethan 2008] Chethan, S.; Dharmesh, S.M.; Malleshi, N.G. Inhibition of aldose reductase from cataracted eye lenses by finger millet (Eleusine coracana) polyphenols (2008), Bioorg. Med. Chem., 16, 10085-10090.
[Baba 2009] Baba, S.P.; Wetzelberger, K.; Hoetker, J.D.; Bhatnagar, A. Posttranslational glutathiolation of aldose reductase (AKR1B1): a possible mechanism of protein recovery from S-nitrosylation (2009), Chem. Biol. Interact., 178, 250-258.
[Zhang 2010] Zhang, Y.; Huang, P.; Jiang, T.; Zhao, J.; Zhang, N. Role of aldose reductase in TGF-beta1-induced fibronectin synthesis in human mesangial cells (2010), Mol. Biol. Rep., 37, 2735-2742.
[Reddy 2008] Reddy, G.B.; Satyanarayana, A.; Balakrishna, N.; Ayyagari, R.; Padma, M.; Viswanath, K.; Petrash, J.M. Erythrocyte aldose reductase activity and sorbitol levels in diabetic retinopathy (2008), Mol. Vis., 14, 593-601.
[Lee 2010] Lee, Y.S.; Kim, S.H.; Jung, S.H.; Kim, J.K.; Pan, C.H.; Lim, S.S. Aldose reductase inhibitory compounds from Glycyrrhiza uralensis (2010), Biol. Pharm. Bull., 33, 917-921.
[Carbone 2010] Carbone, V.; Giglio, M.; Chung, R.; Huyton, T.; Adams, J.; Maccari, R.; Ottana, R.; Hara, A.; El-Kabbani, O. Structure of aldehyde reductase in ternary complex with a 5-arylidene-2,4-thiazolidinedione aldose reductase inhibitor (2010), Eur. J. Med. Chem., 45, 1140-1145.
[Muthenna 2009] Muthenna, P.; Suryanarayana, P.; Gunda, S.K.; Petrash, J.M.; Reddy, G.B. Inhibition of aldose reductase by dietary antioxidant curcumin: mechanism of inhibition, specificity and significance (2009), FEBS Lett., 583, 3637-3642.
[D'Souza 2009] D'Souza, D.R.; Salib, M.M.; Bennett, J.; Mochin-Peters, M.; Asrani, K.; Goldblum, S.E.; Renoud, K.J.; Shapiro, P.; Passaniti, A. Hyperglycemia regulates RUNX2 activation and cellular wound healing through the aldose reductase polyol pathway (2009), J. Biol. Chem., 284, 17947-17955.
[Ramana 2010] Ramana, K.V.; Tammali, R.; Srivastava, S.K. Inhibition of aldose reductase prevents growth factor-induced G1-S phase transition through the AKT/phosphoinositide 3-kinase/E2F-1 pathway in human colon cancer cells (2010), Mol. Cancer Ther., 9, 813-824.
[Kato 2009] Kato, A.; Yasuko, H.; Goto, H.; Hollinshead, J.; Nash, R.; Adachi, I. Inhibitory effect of rhetsinine isolated from Evodia rutaecarpa on aldose reductase activity (2009), Phytomedicine, 16, 258-261.
[Tammali 2011a] Tammali, R.; Reddy, A.B.; Srivastava, S.K.; Ramana, K.V. Inhibition of aldose reductase prevents angiogenesis in vitro and in vivo (2011), Angiogenesis, 14, 209-221.
[Rao 2012] Rao, V.R.; Muthenna, P.; Shankaraiah, G.; Akileshwari, C.; Babu, K.H.; Suresh, G.; Babu, K.S.; Chandra Kumar, R.S.; Prasad, K.R.; Yadav, P.A.; Petrash, J.M.; Reddy, G.B.; Rao, J.M. Synthesis and biological evaluation of new piplartine analogues as potent aldose reductase inhibitors (ARIs) (2012), Eur. J. Med. Chem., 57, 344-361.
[Zheng 2012b] Zheng, X.; Zhang, L.; Zhai, J.; Chen, Y.; Luo, H.; Hu, X. The molecular basis for inhibition of sulindac and its metabolites towards human aldose reductase (2012), FEBS Lett., 586, 55-59.
[Tammali 2011b] Tammali, R.; Saxena, A.; Srivastava, S.K.; Ramana, K.V. Aldose reductase inhibition prevents hypoxia-induced increase in hypoxia-inducible factor-1alpha (HIF-1alpha) and vascular endothelial growth factor (VEGF) by regulating 26 S proteasome-mediated protein degradation in human colon cancer cells (2011), J. Biol. Chem., 286, 24089-24100.
[Balestri 2015a] Balestri, F.; Cappiello, M.; Moschini, R.; Rotondo, R.; Buggiani, I.; Pelosi, P.; Mura, U.; Del-Corso, A. L-Idose: an attractive substrate alternative to D-glucose for measuring aldose reductase activity (2015), Biochem. Biophys. Res. Commun., 456, 891-895.
[Balestri 2015b] Balestri, F.; Cappiello, M.; Moschini, R.; Rotondo, R.; Abate, M.; Del-Corso, A.; Mura, U. Modulation of aldose reductase activity by aldose hemiacetals (2015), Biochim. Biophys. Acta, 1850, 2329-2339.
[Thiagarajan 2016] Thiagarajan, D.; Ananthakrishnan, R.; Zhang, J.; OShea, K.M.; Quadri, N.; Li, Q.; Sas, K.; Jing, X.; Rosario, R.; Pennathur, S.; Schmidt, A.M.; Ramasamy, R. Aldose reductase acts as a selective derepressor of PPARgamma and the retinoic acid receptor (2016), Cell Rep., 15, 181-196.
[Ruiz 2013] Ruiz, F.X.; Cousido-Siah, A.; Mitschler, A.; Farres, J.; Pares, X.; Podjarny, A. X-ray structure of the V301L aldo-keto reductase 1B10 complexed with NADP+ and the potent aldose reductase inhibitor fidarestat: implications for inhibitor binding and selectivity (2013), Chem. Biol. Interact., 202, 178-185.
[Gopinath 2016] Gopinath, G.; Sankeshi, V.; Perugu, S.; Alaparthi, M.D.; Bandaru, S.; Pasala, V.K.; Chittineni, P.R.; Krupadanam, G.L.; Sagurthi, S.R. Design and synthesis of chiral 2H-chromene-N-imidazolo-amino acid conjugates as aldose reductase inhibitors (2016), Eur. J. Med. Chem., 124, 750-762.
[Yadav 2013] Yadav, U.C.; Ramana, K.V.; Srivastava, S.K. Aldose reductase regulates acrolein-induced cytotoxicity in human small airway epithelial cells (2013), Free Radic. Biol. Med., 65, 15-25.
[Baba 2013] Baba, S.P.; Hoetker, J.D.; Merchant, M.; Klein, J.B.; Cai, J.; Barski, O.A.; Conklin, D.J.; Bhatnagar, A. Role of aldose reductase in the metabolism and detoxification of carnosine-acrolein conjugates (2013), J. Biol. Chem., 288, 28163-28179.
[Li 2014] Li, L.; Chang, K.C.; Zhou, Y.; Shieh, B.; Ponder, J.; Abraham, A.D.; Ali, H.; Snow, A.; Petrash, J.M.; LaBarbera, D.V. Design of an amide N-glycoside derivative of beta-glucogallin: a stable, potent, and specific inhibitor of aldose reductase (2014), J. Med. Chem., 57, 71-77.
[Rivelli 2018] Rivelli, J.F.; Ochoa, A.L.; Santander, V.S.; Nigra, A.; Previtali, G.; Casale, C.H. Regulation of aldose reductase activity by tubulin and phenolic acid derivates (2018), Arch. Biochem. Biophys., 654, 19-26 .